Tubocurarine
Homo sapiens, Comparative Toxicogenomics Database, MeSH D014403

Tubocurarine results in decreased expression of mRNA:
- C7, CNTN1, GOLGA4, NIN, PRKN, SOS1, STIP1, UBE2C (PMID 16949557)
- DHFR, FEZ1, KMT2C, ZFR (PMID 12588870)

Tubocurarine results in decreased activity of protein:
- KCNN1 (PMID 10696100)
- KCNN2 (PMID 10991935)
- ZACN (PMID 12381728)

Tubocurarine results in increased expression of mRNA:
- CNTN1, UBE3A (PMID 12588870)

Interactions in context:
- Tubocurarine inhibits the reaction [Nicotine results in increased metabolism of APP protein] (PMID 29618714)
- Tubocurarine inhibits the reaction [[Nicotine results in increased metabolism of APP protein] which results in increased secretion of APP protein modified form] (PMID 29618714)
- Tubocurarine inhibits the reaction [PTMA protein results in decreased expression of BCL2] (PMID 16644063)
- Tubocurarine inhibits the reaction [Nicotine results in increased expression of BGLAP] (PMID 19436947)
- Tubocurarine inhibits the reaction [Nicotine results in increased expression of C7 mRNA] (PMID 16949557)
- Tubocurarine inhibits the reaction [Nicotine results in decreased expression of CDK4 protein] (PMID 15231866)
- Tubocurarine inhibits the reaction [Acetylcholine results in increased activity of [CHRNA3 protein binds to CHRNB2 protein]] (PMID 16931985)
- Tubocurarine inhibits the reaction [Acetylcholine results in increased activity of [CHRNA3 protein binds to CHRNB4 protein]] (PMID 16931985)
- Tubocurarine inhibits the reaction [desnitroimidacloprid results in increased activity of [CHRNA3 protein binds to CHRNB4 protein]] (PMID 34628512)
- Tubocurarine inhibits the reaction [Acetylcholine affects the activity of [CHRNA4 protein binds to CHRNB2 protein]] (PMID 11711029)
- Tubocurarine inhibits the reaction [Acetylcholine results in increased activity of [CHRNA4 protein binds to CHRNB2 protein]] (PMID 16931985)
- Tubocurarine inhibits the reaction [epibatidine binds to [CHRNA4 protein binds to CHRNB2 protein]] (PMID 14645658)
- Tubocurarine inhibits the reaction [Ethinyl Estradiol promotes the reaction [Acetylcholine affects the activity of [CHRNA4 protein binds to CHRNB2 protein]]] (PMID 11711029)
- Tubocurarine results in decreased activity of [CHRNA4 protein binds to CHRNB2 protein] (PMID 14645658)
- Tubocurarine binds to and results in decreased activity of CHRNA7 protein (PMID 10082212)
- Tubocurarine inhibits the reaction [Acetylcholine results in increased activity of CHRNA7 protein] (PMID 16931985)
- Tubocurarine inhibits the reaction [Bungarotoxins binds to CHRNA7 protein] (PMID 10216184)
- Tubocurarine inhibits the reaction [Nicotine results in decreased expression of CNTN1 mRNA] (PMID 12588870)
- Tubocurarine inhibits the reaction [Nicotine results in increased expression of CNTN1 mRNA] (PMID 16949557)
- Tubocurarine inhibits the reaction [Nicotine results in increased secretion of CSF2 protein] (PMID 9606035)
- Tubocurarine inhibits the reaction [Nicotine promotes the reaction [IL1B protein results in increased expression of CXCL8 mRNA]] (PMID 22119045)
- Tubocurarine inhibits the reaction [Nicotine promotes the reaction [IL1B protein results in increased secretion of CXCL8 protein]] (PMID 22119045)
- Tubocurarine inhibits the reaction [Nicotine results in decreased expression of DHFR mRNA] (PMID 12588870)
- Tubocurarine inhibits the reaction [Nicotine results in decreased expression of EML4 mRNA] (PMID 12588870)
- Tubocurarine inhibits the reaction [PTMA protein results in increased expression of FAS] (PMID 16644063)
- Tubocurarine promotes the reaction [Nicotine results in decreased expression of FEZ1 mRNA] (PMID 12588870)
- Tubocurarine inhibits the reaction [Nicotine results in increased expression of FOS] (PMID 11425648)
- Tubocurarine inhibits the reaction [Nicotine results in increased expression of GOLGA4 mRNA] (PMID 16949557)
- Tubocurarine inhibits the reaction [Nicotine results in decreased expression of KMT2C mRNA] (PMID 12588870)
- Tubocurarine inhibits the reaction [Nicotine results in decreased expression of LITAF mRNA] (PMID 12588870)
- Tubocurarine inhibits the reaction [Nicotine results in increased phosphorylation of MAPK1 protein] (PMID 22119045)
- Tubocurarine inhibits the reaction [Nicotine results in increased phosphorylation of MAPK3 protein] (PMID 22119045)
- Tubocurarine inhibits the reaction [lipopolysaccharide, E. coli O26-B6 promotes the reaction [Nicotine results in increased expression of MMP1 protein]] (PMID 18986645)
- Tubocurarine inhibits the reaction [Nicotine promotes the reaction [lipopolysaccharide, E. coli O26-B6 results in increased expression of MMP1 protein]] (PMID 18986645)
- Tubocurarine inhibits the reaction [Nicotine results in increased expression of MMP1 mRNA] (PMID 17151781)
- Tubocurarine inhibits the reaction [Nicotine results in increased expression of MMP1 protein] (PMID 18986645)
- Tubocurarine inhibits the reaction [Nicotine results in increased expression of NIN mRNA] (PMID 16949557)
- Tubocurarine inhibits the reaction [Nicotine results in decreased expression of PTPRA mRNA] (PMID 12588870)
- Tubocurarine inhibits the reaction [Nicotine results in decreased expression of RBBP6 mRNA] (PMID 12588870)
- Tubocurarine inhibits the reaction [Nicotine results in increased expression of SOS1 mRNA] (PMID 16949557)
- Tubocurarine inhibits the reaction [Nicotine results in increased expression of SPP1 protein] (PMID 11425648)
- Tubocurarine inhibits the reaction [Nicotine results in decreased expression of STIP1 mRNA] (PMID 16949557)
- Tubocurarine inhibits the reaction [Nicotine results in decreased expression of UBE2C mRNA] (PMID 16949557)
- Tubocurarine inhibits the reaction [Nicotine results in decreased expression of UBE3A mRNA] (PMID 12588870)
- Tubocurarine inhibits the reaction [Nicotine results in decreased expression of ZFR mRNA] (PMID 12588870)

Effects on cell and tissue processes:
- Tubocurarine inhibits the reaction [Nicotine inhibits the reaction [[TNF protein co-treated with Dexamethasone] results in increased apoptotic DNA fragmentation]], in Heart, Arteries, Endothelial Cells, Cells, Cultured (PMID 12400870)
- Tubocurarine inhibits the reaction [Nicotine inhibits the reaction [[TNF protein co-treated with Dexamethasone] results in increased apoptotic process]], in Heart, Arteries, Endothelial Cells, Cells, Cultured (PMID 12400870)
- Tubocurarine inhibits the reaction [Nicotine results in increased cell population proliferation], in Bone and Bones, Cell Line, Tumor (PMID 19436947)
- Tubocurarine inhibits the reaction [5-(2-azetidinylmethoxy)-2-chloropyridine affects cellular calcium ion homeostasis], in Mesencephalon, Cell Line (PMID 33778899)
- Tubocurarine inhibits the reaction [acetamiprid affects cellular calcium ion homeostasis], in Mesencephalon, Cell Line (PMID 33778899)
- Tubocurarine inhibits the reaction [Acetylcholine affects cellular calcium ion homeostasis], in Mesencephalon, Cell Line (PMID 33778899)
- Tubocurarine inhibits the reaction [Nicotine affects cellular calcium ion homeostasis], in Mesencephalon, Cell Line (PMID 33778899)
- Tubocurarine inhibits the reaction [Varenicline affects cellular calcium ion homeostasis], in Mesencephalon, Cell Line (PMID 33778899)
- Tubocurarine results in increased histamine secretion mediated by immunoglobulin, in Skin, Mast Cells (PMID 1710428)
- Tubocurarine results in increased histamine secretion mediated by immunoglobulin, in Lung, Mast Cells (PMID 1710428)
- Tubocurarine inhibits the reaction [Nicotine results in increased neuronal signal transduction], in Neurons, Cell Line, Tumor (PMID 33778899)
- Tubocurarine inhibits the reaction [desnitroimidacloprid results in increased positive regulation of cytosolic calcium ion concentration], in Embryo, Mammalian, Neural Stem Cells, Cell Line (PMID 34628512)
- [[MRGPRX2 results in increased susceptibility to Tubocurarine] which results in increased positive regulation of mast cell activation] which results in increased secretion of Histamine, in Basophils, Cell Line, Tumor (PMID 31993675)
- Tubocurarine inhibits the reaction [Ketamine results in increased regulation of blood pressure], in Cardiovascular System (PMID 686328)
- Tubocurarine promotes the reaction [Thiopental results in decreased regulation of blood pressure], in Cardiovascular System (PMID 686328)
